LOX (Homo sapiens): relations recorded in Comparative Toxicogenomics Database
Pathway Commons computed the links between genes from records about chemicals. Many just mean that two genes share a chemical or a treatment in the cited papers.

LOX has its expression controlled by CDKN1A [PMID 36142876]; ESR2 [PMID 20404318, 36142876]; NOG [PMID 27188386]; PPARG [PMID 16197558]; TGFB1 [PMID 30165855].
LOX is affected by (-)-epigallocatechin 3-gallate [PMID 22079256]; 17beta-estradiol [PMID 14699072, 19484750, 20106945, 20404318, 21632981, 30165855 and 2 more]; 17beta-hydroxy-5alpha-androstan-3-one [PMID 29581250]; 2,3,7,8-tetrachlorodibenzodioxine [PMID 16054898, 16443690, 18495758, 19770486, 20106945, 21215274 and 3 more]; 5-aza-2'-deoxycytidine [PMID 17194187, 17908484]; 5-chloro-7-iodoquinolin-8-ol [PMID 33034664]; Arsenic [PMID 32525701, 35994080]; BKM120 [PMID 36139627]; Bisphenol B [PMID 34186270]; FREE Fe [PMID 12393473]; Iron [PMID 12393473]; N(alpha)-methyl-L-tryptophan [PMID 31054353]; N-nitrosodiethylamine [PMID 21527772]; aflatoxin B1 [PMID 20106945, 21632981, 21641981, 27153756]; all-trans-retinoic acid [PMID 23724009]; ampicillin [PMID 21632981]; aristolochic acid A [PMID 33212167]; arsenite(3-) [PMID 23974009]; benzo[a]pyrene [PMID 19770486, 20106945, 21632981, 27901495, 35870112]; beta-aminopropionitrile [PMID 16023247, 18635661, 19524603, 22367676, 25044713]; bis(2-ethylhexyl) phthalate [PMID 28412506, 31163220]; bisphenol A [PMID 22576693, 30816183, 30903817, 31610501, 34947998]; bisphenol F [PMID 34186270]; brucine [PMID 23933019]; calcitriol [PMID 16002434].
LOX is affected by ciglitazone [PMID 16197558]; cisplatin [PMID 20705681]; clothianidin [PMID 29044138]; cobalt dichloride [PMID 23161664, 24614111]; copper(II) chloride [PMID 22367676, 25044713]; copper(II) sulfate [PMID 19549813, 20599845]; cyclosporin A [PMID 20106945, 21632981, 25562108]; cytarabine [PMID 21198554]; deguelin [PMID 22745725]; diallyl trisulfide [PMID 28574600]; dicrotophos [PMID 28302478]; dioxygen [PMID 18924134, 22745725, 24614111, 25044713, 26516004, 27292261 and 1 more]; dorsomorphin [PMID 27188386]; doxorubicin [PMID 21040762, 22908232, 29803840, 32289291]; ethanol [PMID 23378141]; ethylparaben [PMID 37690743]; folic acid [PMID 23378141]; hydrogen peroxide [PMID 23410634, 32949572]; lead(0) [PMID 28903495]; menadione [PMID 23410634]; nickel dichloride [PMID 17312168, 21455298]; nickel sulfate [PMID 17382205, 22714537]; ozone [PMID 17095637, 23033980]; paclitaxel [PMID 20705681]; perfluorohexanesulfonic acid [PMID 25812627].
LOX is affected by perfluorononanoic acid [PMID 25812627]; perfluorooctanoic acid [PMID 25812627]; phenylmercury acetate [PMID 26272509, 27188386]; potassium chromate [PMID 22079256]; quercetin [PMID 21632981]; quinolin-8-ol [PMID 21632981]; silicon dioxide [PMID 25895662]; silver molecular entity [PMID 29703973]; sotorasib [PMID 36139627]; sulindac [PMID 18924134]; sunitinib [PMID 31533062]; tert-butyl hydroperoxide [PMID 23410634]; trametinib [PMID 36139627]; tris(2-butoxyethyl) phosphate [PMID 29024780]; urethane [PMID 28818685]; valproic acid [PMID 19101580, 23179753, 24896083, 28001369, 29154799].